methylmercury cysteine
Homo sapiens, Comparative Toxicogenomics Database, MeSH C030589

Methylmercury cysteine results in decreased activity of protein:
- KYAT1 (PMID 22093698)

Interactions in context:
- ABCC2 protein affects the transport of methylmercury cysteine (PMID 21134393)
- KYAT1 protein results in increased amination of methylmercury cysteine (PMID 22093698)
- SLC22A6 protein results in increased transport of methylmercury cysteine (PMID 16081680)
- SLC22A6 results in increased transport of methylmercury cysteine (PMID 16164645)
